Involvement of the SIRT1-NLRP3 pathway in the inflammatory response
Involvement of the SIRT1-NLRP3 pathway in the inflammatory response. Huiyue Chen, et al. Cell Commun Signal. 2023;21:185. PMC10375653, F2

The activation of NLRP3 inflammasome. The priming signal (signal 1) is provided by microbial components or endogenous cytokines, leading to the activation of the transcription factor NF-κB and subsequent upregulation of NLRP3 and pro-IL-1β. The activating signal (signal 2) is from RNA virus, pore-forming toxins, or particulate matter activates the NLRP3 inflammasome with the help of ROS as a by-product of oxidative phosphorylation from mitochondria. (RNA: Ribonucleic acid; TLR: Toll-like receptor; Sirt1: Silent information regulator 2 homolog 1; ROS: Reactive oxygen species; NLRP3: NACHT, LRR and PYD domains-containing protein 3; ASC: a protein; IL: Interleukin; NF-κB: Nuclear factor kappa B)

Possible Homo sapiens genes, matched automatically to the figure's text: TLR4, NLRP3, IL1B
